MNXR103927: RE3493

Reaction: 5-hydroperoxy-EPA = 5-hydroxy-(6E,8Z,11Z,14Z,17Z)-eicosapentaenoate + H2O
Not balanced or not checked.
Compounds:
- 5-hydroperoxy-EPA (MNXM1368530; biggM:CE6508), C20H29O4, charge -1, SMILES CCC=CCC=CCC=CCC=CC=CC(CCCC(=O)[O-])OO
- 5-hydroxy-(6E,8Z,11Z,14Z,17Z)-eicosapentaenoate (MNXM38127; chebi:90737), C20H29O3, charge -1, SMILES CC/C=C\C/C=C\C/C=C\C/C=C\C=C\C(O)CCCC(=O)[O-]
- H2O (WATER; mnx:WATER), H2O, charge 0, SMILES [H]O[H]

The same reaction in each source database:
- BiGG RE3493C (RE3493): H2O H2O + 5-HEPE; 5-hydroxyeicosapentaenoate = 2 H+ + 5-hydroperoxy-EPA
- VMH RE3493C: 2 h + 5-hydroperoxy-EPA => Water + 5-HEPE
